Protein: WAS (WASP actin nucleation promoting factor)
Organism: Homo sapiens
Source: PhosphoSitePlus regulatory sites
Protein type: Adaptor/scaffold; Motility/polarity/chemotaxis
UniProt: P42768

Modified sites with a known effect (7):
- K76 sumoylation: CGAVCFVkDNPQKSY | domain WH1 | function: molecular association, regulation; acetylation | process: transcription, altered; signaling pathway regulation | protein binding: COMMD1 (disrupted); HDAC6 (disrupted) | note: induces hypoacetylation at H3K14,  regulates NF-kB signaling | PMID 26261240
- Y102 phosphorylation: LLWEQELySQLVYST | domain WH1 | function: protein degradation; molecular association, regulation | process: carcinogenesis, induced; cell growth, induced | protein binding: WIPF1 (disrupted) | PMID 27694894
- K144 sumoylation: FRALVQEkIQKRNQR | domain WH1 | function: molecular association, regulation; acetylation | process: transcription, altered; signaling pathway regulation | protein binding: COMMD1 (disrupted); HDAC6 (disrupted) | note: induces hypoacetylation at H3K14,  regulates NF-kB signaling | PMID 26261240
- K147 sumoylation: LVQEKIQkRNQRQSG | function: molecular association, regulation; acetylation | process: transcription, altered; signaling pathway regulation | protein binding: COMMD1 (disrupted); HDAC6 (disrupted) | note: induces hypoacetylation at H3K14,  regulates NF-kB signaling | PMID 26261240
- Y291 phosphorylation: AETSKLIyDFIEDQG | domain PBD | function: activity, induced; molecular association, regulation | process: carcinogenesis, induced; cell motility, induced; cell motility, altered; cytoskeletal reorganization | protein binding: WIPF1 (effect not reported) | PMID 10068673; 12235133; 17890224; 19808890; 37934195
- S483 phosphorylation: KRSRAIHsSDEGEDQ | function: molecular association, regulation | process: cytoskeletal reorganization | protein binding: ARPC3 (induced) | note: The double mutant (S483A/S484A) was used in this study. | PMID 12769847
- S484 phosphorylation: RSRAIHSsDEGEDQA | function: molecular association, regulation | process: cytoskeletal reorganization | protein binding: ARPC3 (induced) | note: The double mutant (S483A/S484A) was used in this study. | PMID 12769847
